AMP biosynthesis via salvage pathway in Lacticaseibacillus casei (strain BL23) (Lactobacillus casei)

Class: Purine metabolism

Sub-pathway: AMP from ADP
Step 1 of 1: Adenylate kinase, gene adk (LCABL_26500), UniProt B3WAJ7, EC 2.7.4.3
  AMP + ATP = 2 ADP [RHEA:12973]
  Location: Cytoplasm
  Evidence for the pathway: by sequence model
